Complex: Small ribosomal subunit processome
Organism: Homo sapiens
Complex Portal accession: CPX-2511

Mediates the early stages of maturation of the small ribosomal subunit by coupling RNA folding to subsequent RNA cleavage and processing steps. A 47S precursor transcript contains coding segments for the small ribosomal subunit (18S) and large ribosomal subunit (28S and 5.8S) and regulatory regions including the 5' external transcribed spacer (5' ETS). The SSU processome binds to the 5' ETS and cleaves the precursor transcript at site A1, which separates the 5′ ETS and 18S segments. and then drives the transition toward a pre-40S particle. Some proteins are then lost from the processome and additional proteins bind, including the DHX37 helicase which is required for the release of U3 snoRNP.

Properties: The SSU processome proteins contain multiple beta-propellers (WD40 domains) and helical-repeat structures. Helical-repeat elements are frequently used to encapsulate RNA and protein elements, and act near the 5' and central domains to encapsulate and stabilize the conformation of RNA helices.

Gene Ontology: nucleolus (GO:0005730); maturation of SSU-rRNA (GO:0030490); small-subunit processome (GO:0032040)

Components:
1. the complex UTP-A complex (CPX-2450)
2. the complex MPP10 complex (CPX-2478)
3. the complex UTP-B complex (CPX-2688)
4. NOP56 (Nucleolar protein 56, UniProt O00567)
5. WDR46 (WD repeat-containing protein 46, UniProt O15213)
6. RRP9 (U3 small nucleolar RNA-interacting protein 2, UniProt O43818)
7. UTP20 (Small subunit processome component 20 homolog, UniProt O75691)
8. FBL (rRNA 2'-O-methyltransferase fibrillarin, UniProt P22087)
9. SNU13 (NHP2-like protein 1, UniProt P55769)
10. NOP14 (Nucleolar protein 14, UniProt P78316)
11. KRR1 (KRR1 small subunit processome component homolog, UniProt Q13601)
12. BMS1 (Ribosome biogenesis protein BMS1 homolog, UniProt Q14692)
13. DNTTIP2 (Deoxynucleotidyltransferase terminal-interacting protein 2, UniProt Q5QJE6)
14. FSAF1 (40S small subunit processome assembly factor 1, UniProt Q8NDD1)
15. NGDN (Neuroguidin, UniProt Q8NEJ9)
16. EMG1 (Ribosomal RNA small subunit methyltransferase NEP1, UniProt Q92979)
17. NOC4L (Nucleolar complex protein 4 homolog, UniProt Q9BVI4)
18. UTP14A (U3 small nucleolar RNA-associated protein 14 homolog A, UniProt Q9BVJ6)
19. NAT10 (RNA cytidine acetyltransferase, UniProt Q9H0A0)
20. NOL6 (Nucleolar protein 6, UniProt Q9H6R4)
21. UTP3 (Something about silencing protein 10, UniProt Q9NQZ2)
22. PNO1 (RNA-binding protein PNO1, UniProt Q9NRX1)
23. DCAF13 (DDB1- and CUL4-associated factor 13, UniProt Q9NV06)
24. AATF (Protein AATF, UniProt Q9NY61)
25. RCL1 (RNA 3'-terminal phosphate cyclase-like protein, UniProt Q9Y2P8)
26. NOP58 (Nucleolar protein 58, UniProt Q9Y2X3)
27. FCF1 (rRNA-processing protein FCF1 homolog, UniProt Q9Y324)
28. UTP11 (Probable U3 small nucleolar RNA-associated protein 11, UniProt Q9Y3A2)
29. RRP7A (Ribosomal RNA-processing protein 7 homolog A, UniProt Q9Y3A4)

All protein subunits: AATF, BMS1, DCAF13, DNTTIP2, EMG1, FBL, FCF1, FSAF1, HEATR1, IMP3, IMP4, KRR1, MPHOSPH10, NAT10, NGDN, NOC4L, NOL11, NOL6, NOP14, NOP56, NOP58, PNO1, PWP2, RCL1, RRP7A, RRP9, SNU13, TBL3, UTP11, UTP14A, UTP15, UTP18, UTP20, UTP3, UTP4, UTP6, WDR3, WDR36, WDR43, WDR46, WDR75
EC: 2.1.1.-
Reactome: R-HSA-6790891
hu.MAP: huMAP3_00778.1, huMAP3_06332.1, huMAP3_08239.1
Evidence: biological system reconstruction evidence based on inference from background scientific knowledge used in manual assertion (ECO:0005547)
References: PMID 34516797, PMID 35441050